Reaction: hydroxymalonate:NAD+ oxidoreductase
KEGG reaction R02969

Equation
Hydroxymalonate + NAD+ <=> Oxomalonate + NADH + H+

Compounds
* NAD+ (C00003, C21H28N7O14P2)
* NADH (C00004, C21H29N7O14P2)
* H+ (C00080, H)
* Oxomalonate (C00830, C3H2O5)
* Hydroxymalonate (C02287, C3H4O5)

Substrate-product pairs
* NAD+ / NADH (RC00001)
* Oxomalonate / Hydroxymalonate (RC00820)

Enzymes
* hydroxymalonate dehydrogenase (EC 1.1.1.167)

Cross-references
* RHEA: 11287
